# Ptprf
Organism: Mus musculus
Protein name: Receptor-type tyrosine-protein phosphatase F

Ligands in cell-cell communication lists:
1. Nid1 (Nidogen-1): listed by Baccin 2020, Cain 2020, ConnectomeDB2025, LIANA mouse consensus, NicheNet v1, OmniPath ligrecextra, Skelly 2018; inferred from the human pair; stimulation; ecm ligand; curators' verdict: correct; PMID 9647658
2. Lrrc4b (Leucine-rich repeat-containing protein 4B): listed by Baccin 2020, CellChatDB v2, ConnectomeDB2025, LIANA mouse consensus, NicheNet v1, OmniPath ligrecextra; NGL signalling; cell-cell contact; KEGG: mmu04514; inferred from the human pair; stimulation; membrane ligand; curators' verdict: correct; PMID 19252495, 20139422, 23345436, 32589946
3. Cdh1 (Cadherin-1): listed by Baccin 2020, Cain 2020, LIANA mouse consensus, NicheNet v1, Skelly 2018; predicted; membrane ligand; curators' verdict: not expressed; PMID 12095414
4. Lrfn4 (Leucine-rich repeat and fibronectin type-III domain-containing protein 4): listed by CellChatDB v2, ConnectomeDB2025, OmniPath ligrecextra; PTPR signalling; cell-cell contact; inferred from the human pair; PMID 29674953, 23916315, 26321637, 32822567
5. Lrfn5 (Leucine-rich repeat and fibronectin type-III domain-containing protein 5): listed by CellChatDB v2, ConnectomeDB2025, OmniPath ligrecextra; PTPR signalling; cell-cell contact; stimulation; PMID 29674953, 23916315, 27225731, 32822567
6. Lrrc4c (Leucine-rich repeat-containing protein 4C): listed by CellChatDB v2, OmniPath ligrecextra; PTPR signalling; cell-cell contact; PMID 29674953, 23916315
7. A0A0R4IZW5: listed by OmniPath ligrecextra; PMID 12095414, 10187801
8. Anxa1 (Annexin A1): listed by NicheNet v1; predicted
9. Apob (Apolipoprotein B-100): listed by NicheNet v1; predicted
10. Ctnnb1 (Catenin beta-1): listed by Ding 2016
11. Il1rap (Interleukin-1 receptor accessory protein): listed by OmniPath ligrecextra; PMID 32822567, 35922511
12. Il1rapl1 (Interleukin-1 receptor accessory protein-like 1): listed by LIANA mouse consensus
13. Lama1 (Laminin subunit alpha-1): listed by NicheNet v1; predicted
14. Lamb1 (Laminin subunit beta-1): listed by NicheNet v1; predicted
15. Lamc1 (Laminin subunit gamma-1): listed by ConnectomeDB2025; inferred from the human pair; PMID 9647658
16. Ntrk3 (NT-3 growth factor receptor): listed by LIANA mouse consensus
17. Omg (Oligodendrocyte-myelin glycoprotein): listed by ConnectomeDB2025; inferred from the human pair; PMID 36178190
18. Ret (Proto-oncogene tyrosine-protein kinase receptor Ret): listed by NicheNet v1; predicted